7,8-dihydroneopterin triphosphate biosynthesis in Salmonella agona (strain SL483)

Class: Cofactor biosynthesis

Sub-pathway: 7,8-dihydroneopterin triphosphate from GTP
Step 1 of 1: GTP cyclohydrolase 1, gene folE (SeAg_B2339), UniProt B5EYP3, EC 3.5.4.16
  GTP + H2O = 7,8-dihydroneopterin 3'-triphosphate + formate + H(+) [RHEA:17473]
  Evidence for the pathway: by sequence model
